Signed pathway graph from BioCarta. Organism: Homo sapiens.

guanosine 5`-triphosphate activates or gives rise to (+) RHOA; nucleoside diphosphate
GAP activates or gives rise to (+) RHOA
MYLK activates or gives rise to (+) MYL2
PPP1R12B activates or gives rise to (+) MYL2
Rho GEFs activates or gives rise to (+) nucleoside diphosphate
exoenzyme C3 activates or gives rise to (+) RHOA
RHOA activates or gives rise to (+) PI-4-P5K; RHOA; nucleoside diphosphate; ROCK1; mDIA/Profilin
mDIA/Profilin promotes (+) actin filament polymerization (process)
ROCK1 activates or gives rise to (+) LIMK1; MYL2
ROCK1 inhibits (-) MYL2
LIMK1 inhibits (-) CFL1
CFL1 promotes (+) actin filament stabilization (process)
MYL2 promotes (+) actin filament stabilization (process)
PI-4-P5K activates or gives rise to (+) PIP2/Gelsolin; PIP2/Talin/Vinculin
PIP2/Talin/Vinculin promotes (+) focal adhesion formation (process)
PIP2/Gelsolin promotes (+) actin filament polymerization (process)

Genes (8): C3, CFL1, LIMK1, MYL2, MYLK, PPP1R12B, RHOA, ROCK1

Pathway: rho cell motility signaling pathway